Regulon: NtrC regulon
Species: Idiomarina baltica OS145
Database: RegPrecise 3
Biological process: Nitrogen assimilation
Effector: Phosphorylated NtrB, signal histidine kinase
Regulator family: Fis
Regulator locus tag: OS145_08978
Regulog: NtrC - Alteromonadales
Regulator type: Transcription factor
Regulation mode: activator (repressor)
Size: 3 genes in 2 operons
Method: comparative genomics reconstruction; positions are relative to the first gene's start codon

Regulated operons:
- glnA. Site: TGAACCAAATTGGTGCA at -222 (score 5.5). Genes: glnA (OS145_08988): Glutamine synthetase type I (EC 6.3.1.2).
- ntrB-ntrC. Site: TGCACCAAATTAGTGCA at -39 (score 5.8). Genes: ntrB (OS145_08983): Nitrogen regulation protein NR(II) (EC 2.7.3.-); ntrC (OS145_08978): Nitrogen regulation protein NR(I), Fis family.
